MNXR129963: reaction in the MetaNetX namespace

Reaction: SSKQ-N-(2,4-dinitrophenyl)ethylenediamine + 2-Aminobenzoyl-KNR = 2-Aminobenzoyl-KNRSSKQ-N-(2,4-dinitrophenyl)ethylenediamine + H2O
Not balanced or not checked.
Compounds:
- SSKQ-N-(2,4-dinitrophenyl)ethylenediamine (MNXM162280; sabiorkM:25604)
- 2-Aminobenzoyl-KNR (MNXM165786; sabiorkM:25662)
- 2-Aminobenzoyl-KNRSSKQ-N-(2,4-dinitrophenyl)ethylenediamine (MNXM165787; sabiorkM:25574)
- H2O (WATER; mnx:WATER), H2O, charge 0, SMILES [H]O[H]
EC numbers: 3.4.21

The same reaction in each source database:
- SABIO-RK 10702: H2O + 2-Aminobenzoyl-KNRSSKQ-N-(2,4-dinitrophenyl)ethylenediamine = SSKQ-N-(2,4-dinitrophenyl)ethylenediamine + 2-Aminobenzoyl-KNR
